BACE2: innate immunity interactions
Curated in InnateDB. Organism: Homo sapiens.

LMNA interacts with BACE2 (physical association; BACE2 dna). chromatin immunoprecipitation assay, fibroblast of dermis, dermis, PMID 24782521